Relations of Homo sapiens OR5M8 in Comparative Toxicogenomics Database, through Pathway Commons
Gene-to-gene relations here were derived automatically, often by joining two papers through a shared chemical. They need not mean that one gene acts on the other.

OR5M8 is affected by CGP 52608 [PMID 28238834].
OR5M8 is in a complex with RORA.